Equation: androst-4-ene-3,17-dione + A = androsta-1,4-diene-3,17-dione + AH2
Participants:
- androst-4-ene-3,17-dione: CHEBI:16422; formula C19H26O2, charge 0; SMILES C[C@]12CCC(=O)C=C1CC[C@@H]1[C@@H]2CC[C@]2(C)C(=O)CC[C@@H]12
- A [hydrogen acceptor]: CHEBI:13193; formula R, charge 0; SMILES *
- androsta-1,4-diene-3,17-dione: CHEBI:40799; formula C19H24O2, charge 0; SMILES C[C@]12C=CC(=O)C=C1CC[C@@H]1[C@@H]2CC[C@]2(C)C(=O)CC[C@@H]12
- AH2 [hydrogen donor]: CHEBI:17499; formula H2R, charge 0; SMILES [H]*[H]
Reaction SMILES (left to right): [H][C@@]12CCC3=CC(=O)CC[C@]3(C)[C@@]1([H])CC[C@]1(C)C(=O)CC[C@@]21[H].*>>[H][C@@]12CCC3=CC(=O)C=C[C@]3(C)[C@@]1([H])CC[C@]1(C)C(=O)CC[C@@]21[H].[H]*[H]
Status: approved, chemically balanced.
Specific form of: a 3-oxo-Delta(4)-steroid + A = a 3-oxo-Delta(1,4)-steroid + AH2 (RHEA:53132)

Literature: PMID:18031290, PMID:16000729

Enzyme classification: EC 1.3.99.4, 3-oxosteroid 1-dehydrogenase
Cross-references: MetaCyc RXN-12714; KEGG R09884
Rhea entry RHEA:51056.
